CTNNA2 (Homo sapiens): relations recorded in Comparative Toxicogenomics Database
This database curates links between chemicals and genes. Its gene-to-gene pairs are inferred by rule, often only because both genes are linked to the same chemical, so the cited papers may not show a direct effect.

CTNNA2 has its expression controlled by NOG [PMID 27188386].
CTNNA2 has its state changed by CXCL8 [PMID 25435355, 28238931]; HSPA1A [PMID 25435355, 31730894].
CTNNA2 is affected by 1-chloro-2,4-dinitrobenzene; 17beta-estradiol [PMID 20660070]; 17beta-hydroxy-5alpha-androstan-3-one [PMID 29581250]; 2,2',4,4'-Tetrabromodiphenyl ether [PMID 31675489]; 2,4,6-tribromophenol [PMID 31675489]; 3,3',5,5'-tetrabromobisphenol A [PMID 31675489]; 4,4'-sulfonyldiphenol [PMID 31601247]; 8-Br-cAMP [PMID 22079614]; CGP 52608 [PMID 28238834]; FR900359 [PMID 37730182]; Nor-9-carboxy-delta9-THC [PMID 30521419]; aflatoxin B1 [PMID 27153756]; benzo[a]pyrene [PMID 25435355, 27901495]; bis(2-ethylhexyl) phthalate [PMID 31163220]; bisphenol A [PMID 31601247, 31675489]; bisphenol F [PMID 31601247]; cadmium dichloride [PMID 24527689]; caffeine [PMID 35688186]; calcitriol [PMID 21592394]; dorsomorphin [PMID 27188386]; entinostat [PMID 26272509, 27188386]; fulvestrant [PMID 31601247]; methylmercury chloride [PMID 28001369]; paracetamol [PMID 22230336]; phenylmercury acetate [PMID 27188386].
CTNNA2 is affected by progesterone [PMID 20660070]; sodium arsenite [PMID 28589171]; testosterone [PMID 21592394]; triclosan [PMID 30510588]; valproic acid [PMID 23179753, 25979313, 29154799].
CTNNA2 is in a complex with RORA.